Reaction: (S)-ethylmalonyl-CoA carboxy-lyase (butanoyl-CoA-forming)
KEGG reaction R09958

## Equation
(2S)-Ethylmalonyl-CoA <=> Butanoyl-CoA + CO2

## Compounds
- CO2 (C00011, CO2)
- Butanoyl-CoA (C00136, C25H42N7O17P3S)
- (2S)-Ethylmalonyl-CoA (C18026, C26H42N7O19P3S)

## Substrate-product pairs
- Butanoyl-CoA / (2S)-Ethylmalonyl-CoA (RC00626)

## Enzymes
- ethylmalonyl-CoA decarboxylase (EC 4.1.1.94)

## Cross-references
- RHEA: 32134
